L-lysine biosynthesis via DAP pathway in Pseudomonas entomophila (strain DSM 28517 / CCUG 61470 / CECT 7985 / L48)

Class: Amino-acid biosynthesis

Sub-pathway: (S)-tetrahydrodipicolinate from L-aspartate
Step 4 of 4: 4-hydroxy-tetrahydrodipicolinate reductase, gene dapB (PSEEN0780), UniProt Q1IF57, EC 1.17.1.8
  (S)-2,3,4,5-tetrahydrodipicolinate + NAD(+) + H2O = (2S,4S)-4-hydroxy-2,3,4,5-tetrahydrodipicolinate + NADH + H(+) [RHEA:35323]
  (S)-2,3,4,5-tetrahydrodipicolinate + NADP(+) + H2O = (2S,4S)-4-hydroxy-2,3,4,5-tetrahydrodipicolinate + NADPH + H(+) [RHEA:35331]
  Location: Cytoplasm
  Function: Catalyzes the conversion of 4-hydroxy-tetrahydrodipicolinate (HTPA) to tetrahydrodipicolinate.
  Evidence for the pathway: by sequence model

Sub-pathway: LL-2,6-diaminopimelate from (S)-tetrahydrodipicolinate (succinylase route)
Step 3 of 3: Succinyl-diaminopimelate desuccinylase, gene dapE (PSEEN4232), UniProt Q1I614, EC 3.5.1.18
  N-succinyl-(2S,6S)-2,6-diaminopimelate + H2O = (2S,6S)-2,6-diaminopimelate + succinate [RHEA:22608]
  Cofactors: Zn(2+), Co(2+)
  Function: Catalyzes the hydrolysis of N-succinyl-L,L-diaminopimelic acid (SDAP), forming succinate and LL-2,6-diaminopimelate (DAP), an intermediate involved in the bacterial biosynthesis of lysine and meso-diaminopimelic acid, an essential component of bacterial cell walls.
  Evidence for the pathway: by sequence model

Sub-pathway: DL-2,6-diaminopimelate from LL-2,6-diaminopimelate
Step 1 of 1: Diaminopimelate epimerase, gene dapF (PSEEN5366), UniProt Q1I303, EC 5.1.1.7
  (2S,6S)-2,6-diaminopimelate = meso-2,6-diaminopimelate [RHEA:15393]
  Location: Cytoplasm
  Evidence for the pathway: by sequence model
